Gene cluster studied by experiment.
Organism: Lactobacillus plantarum WCFS1
Genome: NC_004567.2, 2676726-2679930
Loci: LP_RS12650-LP_RS12660 (LP_3009-LP_3010-LP_3011)
Evidence: microarray, qRT-PCR, culureing methods
PMID: 31703861

Genes in order:

LP_RS12650, 1-327 (-): transporter, TC 4.A.3.2.4
LP_RS12655, 351-1823 (-): transporter, TC 4.A.3.2.8
LP_RS12660, 1823-3205 (-): CAZyme, GH1

This is galactomannan degradation locus of Lactobacillus plantarum WCFS1 (PUL0603).